Organisms with evidence: Arabidopsis thaliana
Source: PlantCyc 17.0

Reaction steps:
1. ATP + 4-amino-2-methyl-5-pyrimidinemethanol => H+ + ADP + 4-amino-2-methyl-5-(phosphooxymethyl)pyrimidine (EC 2.7.1.49)
   enzyme: 4-amino-2-methyl-5-hydroxymethylpyrimidine kinase [Arabidopsis thaliana], encoded by TH1 (AT1G22940); located in chloroplast; evidence: PMID 17174261, 15326535, 9700068, 10382260, 16826377, 16666289, 17696876. Note: The TH1 gene encodes a multifunctional, chloroplast-localized protein capable of catalyzing several sequential steps in thiamine (vitamin B1) biosynthesis. First, it leads to the production of 4-amino-2-methyl-5-(diphosphooxymethyl)pyrimidine (HMP-PP) the pyrimidine heterocyclic subunit of thiamine. Then it catalyzes the condensation of HMP-PP and 4-methyl-5-(2-phosphooxyethyl)thiazole (HET-P) to form thiamine phosphate (TMP) [PMID 17174261, 16666289]. TH1 can also phosphorylate 4-amino-2-methyl-5-pyrimidinemethanol (HMP), to generate HMP-P, but the biological relevance of this reaction remains unknown because the THIC enzyme can produce HMP-P directly from the 5-amino-1-(5-phospho-β-D-ribosyl)imidazole (AIR) precursor. th1 mutants are thiamine auxotrophs that remain incapable of producing TMP even when supplied with exogenous HMP-PP or HET-P [PMID 16666289, 17174261]. Because vitamin B1 is a required cofactor for many enzymes involved in primary metabolism, TH1, a single copy enzyme, is essential for viability. TH1 in Arabidopsis and other plants differs from related biosynthetic enzymes in E.coli and yeast. Three different proteins provide the comparable kinase (PdxK, ThiD) and pyrophosphorylase (ThiE) activities in E.coli (rev. in ). Meanwhile, S. cerevisiae has a bifunctional enzyme, but, instead of combining an N-terminal HMP-P kinase and with a C-terminal TMPPase activity like TH1, the yeast enzyme (Thi6) brings together an N-terminal TMPPase activity with a C-terminal HET kinase activity (rev in ). TMPPase activity was first associated with a ~100 kD peak isolated purified from Arabidopsis extracts using gel filtration, but the predicted molecular weight of the TH1 monomer is ~56 kD. Studies on the Zea mays homolog thi3 suggest that it may exist as a dimer. Further experiments will be needed to determine whether TH1 is enzymatically active as a monomer or part of a complex.
2. 4-amino-2-methyl-5-(phosphooxymethyl)pyrimidine + ATP => 4-amino-2-methyl-5-(diphosphooxymethyl)pyrimidine + ADP (EC 2.7.4.7)
   enzyme: 4-amino-2-methyl-5-hydroxymethylpyrimidine phosphate kinase [Arabidopsis thaliana], encoded by TH1 (AT1G22940); located in chloroplast; evidence: PMID 17174261, 15326535, 9700068, 10382260, 16826377, 16666289, 17696876. Note: The TH1 gene encodes a multifunctional, chloroplast-localized protein capable of catalyzing several sequential steps in thiamine (vitamin B1) biosynthesis. First, it leads to the production of 4-amino-2-methyl-5-(diphosphooxymethyl)pyrimidine (HMP-PP) the pyrimidine heterocyclic subunit of thiamine. Then it catalyzes the condensation of HMP-PP and 4-methyl-5-(2-phosphooxyethyl)thiazole (HET-P) to form thiamine phosphate (TMP) [PMID 17174261, 16666289]. TH1 can also phosphorylate 4-amino-2-methyl-5-pyrimidinemethanol (HMP), to generate HMP-P, but the biological relevance of this reaction remains unknown because the THIC enzyme can produce HMP-P directly from the 5-amino-1-(5-phospho-β-D-ribosyl)imidazole (AIR) precursor. th1 mutants are thiamine auxotrophs that remain incapable of producing TMP even when supplied with exogenous HMP-PP or HET-P [PMID 16666289, 17174261]. Because vitamin B1 is a required cofactor for many enzymes involved in primary metabolism, TH1, a single copy enzyme, is essential for viability. TH1 in Arabidopsis and other plants differs from related biosynthetic enzymes in E.coli and yeast. Three different proteins provide the comparable kinase (PdxK, ThiD) and pyrophosphorylase (ThiE) activities in E.coli (rev. in ). Meanwhile, S. cerevisiae has a bifunctional enzyme, but, instead of combining an N-terminal HMP-P kinase and with a C-terminal TMPPase activity like TH1, the yeast enzyme (Thi6) brings together an N-terminal TMPPase activity with a C-terminal HET kinase activity (rev in ). TMPPase activity was first associated with a ~100 kD peak isolated purified from Arabidopsis extracts using gel filtration, but the predicted molecular weight of the TH1 monomer is ~56 kD. Studies on the Zea mays homolog thi3 suggest that it may exist as a dimer. Further experiments will be needed to determine whether TH1 is enzymatically active as a monomer or part of a complex.
   enzyme: 4-amino-2-methyl-5-hydroxymethylpyridine phosphate kinase [Zea mays], encoded by Zm00001d041829; evidence: PMID 17696876

Genes (2): TH1, Zm00001d041829

This is the pathway hydroxymethylpyrimidine salvage

Identifier: PWY-6910
Pathway class: Thiamine Diphosphate Salvage
Linked pathways: 4-amino-2-methyl-5-pyrimidinemethanol -> salvage; thiamine -> salvage
Expected taxonomic range: Viridiplantae; Fungi; Archaea; Bacteria
References: PMID 17618314, 18054064, 15326535

Summary:
General Background Thiamin diphosphate, also known as vitamin B1, is known to play a fundamental role in energy metabolism. It is an essential cofactor for a variety of enzymes such as transketolase, pyruvate dehydrogenase, pyruvate decarboxylase, and α-ketoglutarate dehydrogenase [PMID 15326535]. Its discovery followed from the original early research on the anti-beriberi factor found in rice bran. Beriberi, a neurological disease, was particularly prevalent in Asia, where the refining of rice resulted in the removal of the thiamin-containing husk. Thiamin is synthesized de novo by microorganisms, plants and some lower eukaryotes (e.g. Plasmodium), but not by higher eukaryotes, which must obtain it through their diet. About This Pathway Since the de novo biosynthesis of thiamin diphosphate is a very complex process, many organisms possess various salvage pathways thart enable them to rescue thiamin fragments obtained from the environment. This pathway describes the salvage of hydroxymethylpyrimidine (HMP), a degradation product of thiamin that can be generated by thiaminase enzymes. The salvaged HMP is phosphorylated to form 4-amino-2-methyl-5-diphosphomethylpyrimidine, which is incorporated into the de novo thiamin biosynthetic pathway [PMID 18054064]. In most cases the salvage reaction is catalyzed by the biosynthetic enzyme that catalyzes the following reaction, which is part of the de novo pathway.
